# (DAG)1 (Gal)2 (Glc)1 (Gro)2 (*)1 (P)2
KEGG glycan G13192

## Properties
  Composition: (DAG)1 (Gal)2 (Glc)1 (Gro)2 (*)1 (P)2

## Pathways
  Teichoic acid biosynthesis (map00552)

## References
  Uchikawa K et al. Structural studies on lipoteichoic acids from four Listeria strains. J Bacteriol 168:115-22 (1986) PMID:3093460
  Percy MG and Grundling A. Lipoteichoic acid synthesis and function in gram-positive bacteria. Annu Rev Microbiol 68:81-100 (2014) PMID:24819367
